Organism: Streptococcus gallolyticus UCN34
Source: RegPrecise 3
Regulator type: RNA regulatory element
Size: 1 genes in 1 operons
Method: comparative genomics reconstruction; positions are relative to the first gene's start codon

Regulated operons:
Operon folT
  Element: GCACAGAGTAGATGA... at -138 (score 68.3)
  folT (GALLO_0651): Substrate-specific component FolT of folate ECF transporter

Regulon: THF regulon
Biological process: Folate metabolism
Effector: Tetrahydrofolate
Regulator family: RF01831
Regulog: THF - Streptococcaceae
